Dichlorodiphenyl Dichloroethylene
Bos taurus, Comparative Toxicogenomics Database, MeSH D003633

Dichlorodiphenyl Dichloroethylene results in decreased expression of mRNA:
- AKR1B1, GJA1, GJB1, GJB2, PLAC1 (PMID 27894940)
- PTGS2 (PMID 22230338)

Dichlorodiphenyl Dichloroethylene results in increased expression of mRNA:
- OXT, PAM (PMID 19383538)

Dichlorodiphenyl Dichloroethylene binds to protein:
- ALB (PMID 12049848)

Dichlorodiphenyl Dichloroethylene results in increased secretion of protein modified form:
- OXT (PMID 27894940)

Dichlorodiphenyl Dichloroethylene affects the expression of mRNA:
- PAM (PMID 20633573)

Effects on cell and tissue processes:
- Dichlorodiphenyl Dichloroethylene results in increased positive regulation of estradiol secretion, in Placenta (PMID 27894940)
- Dichlorodiphenyl Dichloroethylene results in increased positive regulation of progesterone secretion, in Placenta (PMID 27894940)
